WIN 64338
Cavia porcellus, Comparative Toxicogenomics Database, MeSH C087374

WIN 64338 binds to protein:
- BDKRB2 (PMID 11815382)
